MNXR200314: reaction in the MetaNetX namespace

Reaction: Cbl + Acceptor = a reduced two electron carrier + cob(III)alamin
Not balanced or not checked.

The same reaction in each source database:
- MetaCyc RXN-23823: cob(III)alamin + a reduced two electron carrier => cob(I)alamin + 2 H+ + an oxidized electron carrier
